EIF5AP4 (Homo sapiens): relations recorded in Comparative Toxicogenomics Database
This database curates links between chemicals and genes. Its gene-to-gene pairs are inferred by rule, often only because both genes are linked to the same chemical, so the cited papers may not show a direct effect.

EIF5AP4 has its expression controlled by NAT10 [PMID 35877022].
EIF5AP4 is affected by S-(1,2-dichlorovinyl)-L-cysteine [PMID 35811015]; cadmium dichloride [PMID 26472689]; lipopolysaccharide [PMID 35811015].